Left side:
- a 1-O-(1Z-alkenyl)-sn-glycero-3-phosphate [1-(Z)-alk-1-enyl-sn-glycero-3-phosphate(2−)]: CHEBI:77283; formula C5H8O6PR, charge -2; SMILES */C=C\OC[C@@H](O)COP(=O)([O-])[O-]
- an acyl-CoA [acyl-CoA(4−)]: CHEBI:58342; formula C22H31N7O17P3SR, charge -4; SMILES [1*]C(=O)SCCNC(=O)CCNC(=O)[C@H](O)C(C)(C)COP(=O)([O-])OP(=O)([O-])OC[C@H]1O[C@@H](n2cnc3c(N)ncnc32)[C@H](O)[C@@H]1OP(=O)([O-])[O-]
Right side:
- 1-O-(1Z-alkenyl)-2-acyl-sn-glycero-3-phosphate [1-(Z)-alk-1-enyl-2-acyl-sn-glycero-3-phosphate(2−)]: CHEBI:77284; formula C6H7O7PR2, charge -2; SMILES */C=C\OC[C@H](COP(=O)([O-])[O-])OC(*)=O
- CoA [coenzyme A(4−)]: CHEBI:57287; formula C21H32N7O16P3S, charge -4; SMILES CC(C)(COP(=O)([O-])OP(=O)([O-])OC[C@H]1O[C@@H](n2cnc3c(N)ncnc32)[C@H](O)[C@@H]1OP(=O)([O-])[O-])[C@@H](O)C(=O)NCCC(=O)NCCS
Reaction SMILES (left to right): */C=C\OC[C@@H](O)COP(=O)([O-])[O-].[1*]C(=O)SCCNC(=O)CCNC(=O)[C@H](O)C(C)(C)COP(=O)([O-])OP(=O)([O-])OC[C@H]1O[C@@H](N2C=NC3=C2N=CN=C3N)[C@H](O)[C@@H]1OP(=O)([O-])[O-]>>*/C=C\OC[C@H](COP(=O)([O-])[O-])OC(*)=O.CC(C)(COP(=O)([O-])OP(=O)([O-])OC[C@H]1O[C@@H](N2C=NC3=C2N=CN=C3N)[C@H](O)[C@@H]1OP(=O)([O-])[O-])[C@@H](O)C(=O)NCCC(=O)NCCS
Status: approved, chemically balanced.

These participants make up RHEA:36207: a 1-O-(1Z-alkenyl)-sn-glycero-3-phosphate + an acyl-CoA = 1-O-(1Z-alkenyl)-2-acyl-sn-glycero-3-phosphate + CoA
Cross-references: KEGG R07382
